HLF (HLF transcription factor, PAR bZIP family member)
Homo sapiens, CollecTRI

Content: signed transcription factor to target gene interactions collected from curated and text-mined resources

Activated targets (7):
- VEGFA (vascular endothelial growth factor A): ExTRI, NTNU curated; PMID 9113979
- TLE6 (TLE family member 6, subcortical maternal complex member): GEREDB; PMID 11486032
- F8 (coagulation factor VIII): ExTRI, NTNU curated; PMID 10073576
- DBP (D-box binding PAR bZIP transcription factor): ExTRI, TRRUST; PMID 9571207
- BIRC5 (baculoviral IAP repeat containing 5): ExTRI, NTNU curated; PMID 19887369
- TLE2 (TLE family member 2, transcriptional corepressor): GEREDB; PMID 11486032
- LMO2 (LIM domain only 2): ExTRI, GEREDB; PMID 12609830, 20519628

Repressed targets (1):
- RUNX1 (RUNX family transcription factor 1): TRRUST; PMID 11486032

Targets with no sign in the literature, counted as activated by default (10):
- JTB (jumping translocation breakpoint): ExTRI; PMID 10073576
- ABCB1 (ATP binding cassette subfamily B member 1): ExTRI, GEREDB; PMID 16206189, 18773899
- CYP7A1 (cytochrome P450 family 7 subfamily A member 1): ExTRI; PMID 7556072
- FGF2 (fibroblast growth factor 2): ExTRI; PMID 19526458
- TSHB (thyroid stimulating hormone subunit beta): ExTRI; PMID 21129973
- TNF (tumor necrosis factor): ExTRI; PMID 23496259
- EPO (erythropoietin): ExTRI; PMID 10202154, 9113979
- PER2 (period circadian regulator 2): ExTRI; PMID 23496259
- CD33 (CD33 molecule): ExTRI; PMID 20147975
- HLA-E (major histocompatibility complex, class I, E): ExTRI; PMID 11952136
